Equation: putrescine + O2 + H2O = 4-aminobutanal + H2O2 + NH4(+)
Left side:
- putrescine [1,4-butanediammonium]: CHEBI:326268; formula C4H14N2, charge 2; SMILES [NH3+]CCCC[NH3+]
- O2 [dioxygen]: CHEBI:15379; formula O2, charge 0; SMILES O=O
- H2O [water]: CHEBI:15377; formula H2O, charge 0; SMILES O
Right side:
- 4-aminobutanal [4-ammoniobutanal]: CHEBI:58264; formula C4H10NO, charge 1; SMILES [NH3+]CCCC=O
- H2O2 [hydrogen peroxide]: CHEBI:16240; formula H2O2, charge 0; SMILES OO
- NH4(+) [ammonium]: CHEBI:28938; formula H4N, charge 1; SMILES [NH4+]
Reaction SMILES (left to right): [NH3+]CCCC[NH3+].O=O.[H]O[H]>>[H]C(=O)CCC[NH3+].[H]OO[H].[H][N+]([H])([H])[H]
Status: approved, chemically balanced.
Specific form of: a primary methyl amine + O2 + H2O = an aldehyde + H2O2 + NH4(+) (RHEA:16153)

Enzymes curated in Swiss-Prot (7 proteins, 6 organisms):
- Heliotropium indicum (Indian heliotrope): HSO (A0A8T9EMC0; physiological direction left-to-right; experimental; PMID:35212762); AO2 (A0A8T9EMJ1; physiological direction left-to-right; experimental; PMID:35212762)
- Homo sapiens (Human): AOC1 (P19801; physiological direction left-to-right; experimental; PMID:12072962, PMID:19764817, PMID:8144586)
- Sus scrofa (Pig): AOC1 (Q9TRC7; physiological direction left-to-right; experimental; PMID:8144586)
- Kocuria rosea (Deinococcus erythromyxa) (Micrococcus rubens): puo (P40974)
- Mus musculus (Mouse): Aoc1 (Q8JZQ5; physiological direction left-to-right; by similarity)
- Rattus norvegicus (Rat): Aoc1 (P36633; physiological direction left-to-right; by similarity)

Literature: PMID:12072962, PMID:2071588, PMID:4341347, PMID:18183391

Enzyme classification: EC 1.4.3.10, putrescine oxidase
Gene Ontology function: GO:0050232 putrescine oxidase activity
Cross-references: MetaCyc PUTRESCINE-OXIDASE-RXN; KEGG R01151
Comment: RHEA:18273 part of RHEA:33247
Rhea entry RHEA:18273.
